Siglec15 (MGI:MGI:3646642)
Organism: Mus musculus
Type: Gene Ontology causal activity model

Annotated activities:
- Siglec15 acts causally upstream of or within regulation of osteoclast development [PMID 22451653]
- Siglec15 acts causally upstream of or within regulation of actin cytoskeleton organization [PMID 22451653]
- Siglec15 acts causally upstream of or within regulation of bone resorption [PMID 22451653]
- Siglec15 has protein binding; input Tyrobp [PMID 22451653]
Other statements:
- Siglec15 (located in plasma membrane (part of osteoclast)) [PMID 22451653]
- Siglec15 (part of protein-containing complex) [PMID 22451653]